# hsa-miR-7111-3p

Organism: Mus musculus
Source: miRTarBase
Content: experimentally tested microRNA to target interactions; genes are those of the organism named

Weak evidence from HITS-CLIP聽, PMID 24038734 (1):
Klf6
